Organism: Sinorhizobium fredii (strain NBRC 101917 / NGR234)

Member: Glucose-1-phosphate adenylyltransferase, gene glgC (NGR_c28960), UniProt C3MIS7, EC 2.7.7.27
  alpha-D-glucose 1-phosphate + ATP + H(+) = ADP-alpha-D-glucose + diphosphate [RHEA:12120]
  Function: Involved in the biosynthesis of ADP-glucose, a building block required for the elongation reactions to produce glycogen. Catalyzes the reaction between ATP and alpha-D-glucose 1-phosphate (G1P) to produce pyrophosphate and ADP-Glc.
  Evidence for the pathway: by sequence model

Pathway: glycogen biosynthesis (glycan biosynthesis) in Sinorhizobium fredii (strain NBRC 101917 / NGR234).
